Cellotetraose (cpd01376) in ModelSEED biochemistry

formula C24H42O21, charge 0, mass 666.0; SMILES OC[C@H]1O[C@@H](O[C@H]2[C@H](O)[C@@H](O)[C@H](O[C@H]3[C@H](O)[C@@H](O)[C@H](O[C@H]4[C@H](O)[C@@H](O)C(O)O[C@@H]4CO)O[C@@H]3CO)O[C@@H]2CO)[C@H](O)[C@@H](O)[C@@H]1O; InChIKey LUEWUZLMQUOBSB-YQGOCCRESA-N

Synonyms: D-cellotetraose; WURCS=2.0/2,4,3/[a2122h-1x_1-5][a2122h-1b_1-5]/1-2-2-2/a4-b1_b4-c1_c4-d1; beta-D-Glcp-(1->4)-beta-D-Glcp-(1->4)-beta-D-Glcp-(1->4)-D-Glcp; beta-D-glucopyranosyl-(1->4)-beta-D-glucoopyranosyl-(1->4)-beta-D-glucoopyranosyl-(1->4)-D-glucoopyranose

KEGG C02013, G00459; MetaCyc CPD-13205; ChEBI 62974; BiGG maltttr

Formed in:
- H2O + Cellopentaose => D-Glucose + Cellotetraose (rxn02696, EC 3.2.1.74)
- H2O + Cellopentaose => beta-D-Glucose + Cellotetraose (rxn15427, EC 3.2.1.74)
- H2O + Cellopentaose => Cellotetraose + alpha-D-Glucose (rxn15428, EC 3.2.1.74)
- H2O [inside] + ATP [inside] + Cellotetraose [outside] => ADP [inside] + Phosphate [inside] + H+ [inside] + Cellotetraose [inside] (rxn18509, EC 3.6.3.18)
- H2O [inside] + ATP [inside] + Cellotetraose [inside] => ADP [inside] + Phosphate [inside] + H+ [inside] + Cellotetraose [outside] (rxn18693, EC 3.6.3.42)
- beta-Cellobiose => H2O + Cellotetraose (rxn22747, EC 3.2.1.-)
- H2O + CELLULOSE <=> Cellotetraose (rxn22748, EC 3.2.1.-)
- CELLULOSE <=> Cellotetraose (rxn48306)
Consumed in:
- H2O + Cellotetraose <=> D-Glucose + Cellotriose (rxn02695, EC 3.2.1.74)
- H2O + Cellotetraose <=> beta-D-Glucose + Cellotriose (rxn15425, EC 3.2.1.74)
- H2O + Cellotetraose <=> Cellotriose + alpha-D-Glucose (rxn15426, EC 3.2.1.74)
- H2O + Cellotetraose <=> 2 beta-Cellobiose (rxn22766, EC 3.2.1.91)
- 3 H2O + Cellotetraose => 4 D-Glucose (rxn46555)
- O2 + Cellotetraose => H2O2 + D-cellotetraono-1,5-lactone (rxn54703)